hanpo-GEM: Reactions with no subsystem (part 4 of 8)
Organism: Ogataea polymorpha
1245 reactions and 360 genes.

reaction | equation | compartment | EC | gene rule | PMID
t_0373: PS synthase (1-18:0, 2-18:1), endoplasmic reticulum membrane | CDP-diacylglycerol (1-18:0, 2-18:1) + L-serine → H+ + CMP + phosphatidyl-L-serine (1-18:0, 2-18:1) | endoplasmic reticulum membrane | - | Hanpo2_45710 | -
r_3771: phosphatidyl-L-serine (1-18:0, 2-18:1) transport, ER membrane-mitochondrial membrane | phosphatidyl-L-serine (1-18:0, 2-18:1) [endoplasmic reticulum membrane] ⇌ phosphatidyl-L-serine (1-18:0, 2-18:1) [mitochondrial membrane] | several | - | - | -
r_2470: PS decarboxylase (1-18:0, 2-18:1), mitochondrial membrane | H+ + phosphatidyl-L-serine (1-18:0, 2-18:1) → CO2 + phosphatidylethanolamine (1-18:0, 2-18:1) | mitochondrial membrane | - | Hanpo2_15833 | -
t_0601: phosphatidylethanolamine (1-18:0, 2-18:1) transport, ER membrane-mitochondrial membrane | phosphatidylethanolamine (1-18:0, 2-18:1) [endoplasmic reticulum membrane] ⇌ phosphatidylethanolamine (1-18:0, 2-18:1) [mitochondrial membrane] | several | - | - | -
r_3851: phosphatidyl-L-serine (1-18:0, 2-18:1) transport, ER membrane-vacuolar membrane | phosphatidyl-L-serine (1-18:0, 2-18:1) [endoplasmic reticulum membrane] ⇌ phosphatidyl-L-serine (1-18:0, 2-18:1) [vacuolar membrane] | several | - | - | -
r_2486: PS decarboxylase (1-18:0, 2-18:1), vacuolar membrane | H+ + phosphatidyl-L-serine (1-18:0, 2-18:1) → CO2 + phosphatidylethanolamine (1-18:0, 2-18:1) | vacuolar membrane | - | Hanpo2_80959 | -
t_0607: phosphatidylethanolamine (1-18:0, 2-18:1) transport, ER membrane-vacuolar membrane | phosphatidylethanolamine (1-18:0, 2-18:1) [endoplasmic reticulum membrane] ⇌ phosphatidylethanolamine (1-18:0, 2-18:1) [vacuolar membrane] | several | - | - | -
r_3899: phosphatidyl-L-serine (1-18:0, 2-18:1) transport, ER membrane-cell envelope | phosphatidyl-L-serine (1-18:0, 2-18:1) [endoplasmic reticulum membrane] ⇌ phosphatidyl-L-serine (1-18:0, 2-18:1) [cell envelope] | several | - | - | -
r_3064: PS phospholipase B (1-18:0, 2-18:1), cell envelope | H2O + phosphatidyl-L-serine (1-18:0, 2-18:1) → H+ + oleate + 1-acylglycerophosphoserine (18:0) | cell envelope | - | Hanpo2_15456 | -
r_3068: LPS phospholipase B (18:0), cell envelope | H2O + 1-acylglycerophosphoserine (18:0) → H+ + stearate + sn-glycero-3-phosphoserine | cell envelope | - | Hanpo2_15456 | -
t_0646: phosphatidyl-L-serine (1-18:0, 2-18:1) [endoplasmic reticulum membrane] SLIME rxn | phosphatidyl-L-serine (1-18:0, 2-18:1) [endoplasmic reticulum membrane] → 0.79006 phosphatidyl-L-serine backbone [endoplasmic reticulum membrane] + 0.28448 C18:0 chain [cytoplasm] + 0.28246 C18:1 chain [cytoplasm] | several | - | - | -
t_0374: PS synthase (1-18:0, 2-18:2), endoplasmic reticulum membrane | CDP-diacylglycerol (1-18:0, 2-18:2) + L-serine → phosphatidyl-L-serine (1-18:0, 2-18:2) + H+ + CMP | endoplasmic reticulum membrane | - | Hanpo2_45710 | -
t_0614: phosphatidyl-L-serine (1-18:0, 2-18:2) transport, ER membrane-cell envelope | phosphatidyl-L-serine (1-18:0, 2-18:2) [endoplasmic reticulum membrane] ⇌ phosphatidyl-L-serine (1-18:0, 2-18:2) [cell envelope] | several | - | - | -
t_0368: PS phospholipase B (1-18:0, 2-18:2), cell envelope | phosphatidyl-L-serine (1-18:0, 2-18:2) + H2O → linoleate + H+ + 1-acylglycerophosphoserine (18:0) | cell envelope | - | Hanpo2_15456 | -
t_0620: phosphatidyl-L-serine (1-18:0, 2-18:2) transport, ER membrane-mitochondrial membrane | phosphatidyl-L-serine (1-18:0, 2-18:2) [endoplasmic reticulum membrane] ⇌ phosphatidyl-L-serine (1-18:0, 2-18:2) [mitochondrial membrane] | several | - | - | -
t_0356: PS decarboxylase (1-18:0, 2-18:2), mitochondrial membrane | phosphatidyl-L-serine (1-18:0, 2-18:2) + H+ → phosphatidylethanolamine (1-18:0, 2-18:2) + CO2 | mitochondrial membrane | - | Hanpo2_15833 | -
t_0602: phosphatidylethanolamine (1-18:0, 2-18:2) transport, ER membrane-mitochondrial membrane | phosphatidylethanolamine (1-18:0, 2-18:2) [endoplasmic reticulum membrane] ⇌ phosphatidylethanolamine (1-18:0, 2-18:2) [mitochondrial membrane] | several | - | - | -
t_0626: phosphatidyl-L-serine (1-18:0, 2-18:2) transport, ER membrane-vacuolar membrane | phosphatidyl-L-serine (1-18:0, 2-18:2) [endoplasmic reticulum membrane] ⇌ phosphatidyl-L-serine (1-18:0, 2-18:2) [vacuolar membrane] | several | - | - | -
t_0362: PS decarboxylase (1-18:0, 2-18:2), vacuolar membrane | phosphatidyl-L-serine (1-18:0, 2-18:2) + H+ → phosphatidylethanolamine (1-18:0, 2-18:2) + CO2 | vacuolar membrane | - | Hanpo2_80959 | -
t_0608: phosphatidylethanolamine (1-18:0, 2-18:2) transport, ER membrane-vacuolar membrane | phosphatidylethanolamine (1-18:0, 2-18:2) [endoplasmic reticulum membrane] ⇌ phosphatidylethanolamine (1-18:0, 2-18:2) [vacuolar membrane] | several | - | - | -
t_0647: phosphatidyl-L-serine (1-18:0, 2-18:2) [endoplasmic reticulum membrane] SLIME rxn | phosphatidyl-L-serine (1-18:0, 2-18:2) [endoplasmic reticulum membrane] → 0.28044 C18:2 chain [cytoplasm] + 0.78804 phosphatidyl-L-serine backbone [endoplasmic reticulum membrane] + 0.28448 C18:0 chain [cytoplasm] | several | - | - | -
t_0375: PS synthase (1-18:1, 2-18:1), endoplasmic reticulum membrane | CDP-diacylglycerol (1-18:1, 2-18:1) + L-serine → H+ + CMP + phosphatidyl-L-serine (1-18:1, 2-18:1) | endoplasmic reticulum membrane | - | Hanpo2_45710 | -
r_3772: phosphatidyl-L-serine (1-18:1, 2-18:1) transport, ER membrane-mitochondrial membrane | phosphatidyl-L-serine (1-18:1, 2-18:1) [endoplasmic reticulum membrane] ⇌ phosphatidyl-L-serine (1-18:1, 2-18:1) [mitochondrial membrane] | several | - | - | -
r_2471: PS decarboxylase (1-18:1, 2-18:1), mitochondrial membrane | H+ + phosphatidyl-L-serine (1-18:1, 2-18:1) → CO2 + phosphatidylethanolamine (1-18:1, 2-18:1) | mitochondrial membrane | - | Hanpo2_15833 | -
t_0603: phosphatidylethanolamine (1-18:1, 2-18:1) transport, ER membrane-mitochondrial membrane | phosphatidylethanolamine (1-18:1, 2-18:1) [endoplasmic reticulum membrane] ⇌ phosphatidylethanolamine (1-18:1, 2-18:1) [mitochondrial membrane] | several | - | - | -
r_3852: phosphatidyl-L-serine (1-18:1, 2-18:1) transport, ER membrane-vacuolar membrane | phosphatidyl-L-serine (1-18:1, 2-18:1) [endoplasmic reticulum membrane] ⇌ phosphatidyl-L-serine (1-18:1, 2-18:1) [vacuolar membrane] | several | - | - | -
r_2487: PS decarboxylase (1-18:1, 2-18:1), vacuolar membrane | H+ + phosphatidyl-L-serine (1-18:1, 2-18:1) → CO2 + phosphatidylethanolamine (1-18:1, 2-18:1) | vacuolar membrane | - | Hanpo2_80959 | -
t_0609: phosphatidylethanolamine (1-18:1, 2-18:1) transport, ER membrane-vacuolar membrane | phosphatidylethanolamine (1-18:1, 2-18:1) [endoplasmic reticulum membrane] ⇌ phosphatidylethanolamine (1-18:1, 2-18:1) [vacuolar membrane] | several | - | - | -
r_3900: phosphatidyl-L-serine (1-18:1, 2-18:1) transport, ER membrane-cell envelope | phosphatidyl-L-serine (1-18:1, 2-18:1) [endoplasmic reticulum membrane] ⇌ phosphatidyl-L-serine (1-18:1, 2-18:1) [cell envelope] | several | - | - | -
r_3065: PS phospholipase B (1-18:1, 2-18:1), cell envelope | H2O + phosphatidyl-L-serine (1-18:1, 2-18:1) → H+ + oleate + 1-acylglycerophosphoserine (18:1) | cell envelope | - | Hanpo2_15456 | -
r_3069: LPS phospholipase B (18:1), cell envelope | H2O + 1-acylglycerophosphoserine (18:1) → H+ + oleate + sn-glycero-3-phosphoserine | cell envelope | - | Hanpo2_15456 | -
t_0648: phosphatidyl-L-serine (1-18:1, 2-18:1) [endoplasmic reticulum membrane] SLIME rxn | phosphatidyl-L-serine (1-18:1, 2-18:1) [endoplasmic reticulum membrane] → 0.78804 phosphatidyl-L-serine backbone [endoplasmic reticulum membrane] + 0.56492 C18:1 chain [cytoplasm] | several | - | - | -
t_0376: PS synthase (1-18:1, 2-18:2), endoplasmic reticulum membrane | CDP-diacylglycerol (1-18:1, 2-18:2) + L-serine → phosphatidyl-L-serine (1-18:1, 2-18:2) + H+ + CMP | endoplasmic reticulum membrane | - | Hanpo2_45710 | -
t_0616: phosphatidyl-L-serine (1-18:1, 2-18:2) transport, ER membrane-cell envelope | phosphatidyl-L-serine (1-18:1, 2-18:2) [endoplasmic reticulum membrane] ⇌ phosphatidyl-L-serine (1-18:1, 2-18:2) [cell envelope] | several | - | - | -
t_0370: PS phospholipase B (1-18:1, 2-18:2), cell envelope | phosphatidyl-L-serine (1-18:1, 2-18:2) + H2O → linoleate + H+ + 1-acylglycerophosphoserine (18:1) | cell envelope | - | Hanpo2_15456 | -
t_0622: phosphatidyl-L-serine (1-18:1, 2-18:2) transport, ER membrane-mitochondrial membrane | phosphatidyl-L-serine (1-18:1, 2-18:2) [endoplasmic reticulum membrane] ⇌ phosphatidyl-L-serine (1-18:1, 2-18:2) [mitochondrial membrane] | several | - | - | -
t_0358: PS decarboxylase (1-18:1, 2-18:2), mitochondrial membrane | phosphatidyl-L-serine (1-18:1, 2-18:2) + H+ → phosphatidylethanolamine (1-18:1, 2-18:2) + CO2 | mitochondrial membrane | - | Hanpo2_15833 | -
t_0604: phosphatidylethanolamine (1-18:1, 2-18:2) transport, ER membrane-mitochondrial membrane | phosphatidylethanolamine (1-18:1, 2-18:2) [endoplasmic reticulum membrane] ⇌ phosphatidylethanolamine (1-18:1, 2-18:2) [mitochondrial membrane] | several | - | - | -
t_0628: phosphatidyl-L-serine (1-18:1, 2-18:2) transport, ER membrane-vacuolar membrane | phosphatidyl-L-serine (1-18:1, 2-18:2) [endoplasmic reticulum membrane] ⇌ phosphatidyl-L-serine (1-18:1, 2-18:2) [vacuolar membrane] | several | - | - | -
t_0364: PS decarboxylase (1-18:1, 2-18:2), vacuolar membrane | phosphatidyl-L-serine (1-18:1, 2-18:2) + H+ → phosphatidylethanolamine (1-18:1, 2-18:2) + CO2 | vacuolar membrane | - | Hanpo2_80959 | -
t_0610: phosphatidylethanolamine (1-18:1, 2-18:2) transport, ER membrane-vacuolar membrane | phosphatidylethanolamine (1-18:1, 2-18:2) [endoplasmic reticulum membrane] ⇌ phosphatidylethanolamine (1-18:1, 2-18:2) [vacuolar membrane] | several | - | - | -
t_0649: phosphatidyl-L-serine (1-18:1, 2-18:2) [endoplasmic reticulum membrane] SLIME rxn | phosphatidyl-L-serine (1-18:1, 2-18:2) [endoplasmic reticulum membrane] → 0.28044 C18:2 chain [cytoplasm] + 0.78602 phosphatidyl-L-serine backbone [endoplasmic reticulum membrane] + 0.28246 C18:1 chain [cytoplasm] | several | - | - | -
r_1218: L-threonine transport | H+ [extracellular] + L-threonine [extracellular] ⇌ H+ [cytoplasm] + L-threonine [cytoplasm] | several | - | Hanpo2_13497 or Hanpo2_15509 or Hanpo2_15786 or Hanpo2_15788 or Hanpo2_16486 or Hanpo2_17305 or Hanpo2_52178 | 9489675
r_4247: ATP:L-threonyl,bicarbonate adenylyltransferase | ATP + bicarbonate + L-threonine → diphosphate + H2O + L-Threonylcarbamoyladenylate | cytoplasm | 2.7.7.87 | Hanpo2_16371 | -
r_1219: L-tryptophan transport | H+ [extracellular] + L-tryptophan [extracellular] ⇌ H+ [cytoplasm] + L-tryptophan [cytoplasm] | several | - | Hanpo2_13497 or Hanpo2_15509 or Hanpo2_15786 or Hanpo2_15788 or Hanpo2_16486 or Hanpo2_17305 or Hanpo2_52178 or Hanpo2_81921 | 9573211
r_1223: L-tyrosine transport | H+ [extracellular] + L-tyrosine [extracellular] ⇌ H+ [cytoplasm] + L-tyrosine [cytoplasm] | several | - | Hanpo2_13497 or Hanpo2_15509 or Hanpo2_15786 or Hanpo2_15788 or Hanpo2_16486 or Hanpo2_17305 or Hanpo2_52178 or Hanpo2_81921 | -
r_1221: L-tyrosine transport | H+ [vacuole] + L-tyrosine [cytoplasm] → H+ [cytoplasm] + L-tyrosine [vacuole] | several | - | Hanpo2_25163 or Hanpo2_95786 or Hanpo2_97268 | 15572352
r_1224: L-valine transport | H+ [extracellular] + L-valine [extracellular] ⇌ H+ [cytoplasm] + L-valine [cytoplasm] | several | - | Hanpo2_13497 or Hanpo2_15509 or Hanpo2_15786 or Hanpo2_15788 or Hanpo2_16486 or Hanpo2_17305 or Hanpo2_52178 | -
r_2093: valine transport | L-valine [cytoplasm] ⇌ L-valine [mitochondrion] | several | - | - | -
r_1225: lanosterol transport | lanosterol [extracellular] ⇌ lanosterol [cytoplasm] | several | - | Hanpo2_15386 or OLD_rhto_RHTO_04782 | 12077145
r_1227: maltose transport | H+ [extracellular] + maltose [extracellular] → H+ [cytoplasm] + maltose [cytoplasm] | several | - | Hanpo2_15361 | 7483839
r_1229: NAD transport | NAD [cytoplasm] → NAD [mitochondrion] | several | - | Hanpo2_98944 | 16291748, 9169870
r_1230: NAD transport | dAMP [mitochondrion] + NAD [cytoplasm] → dAMP [cytoplasm] + NAD [mitochondrion] | several | - | Hanpo2_98944 | 16291748
r_1729: deoxyadenylate kinase | ATP + dAMP ⇌ ADP + dADP | cytoplasm | - | Hanpo2_99034 | -
r_4050: DNA pseudoreaction | 0.0018938 dAMP + 0.0017384 dCMP + 0.0017384 dGMP + 0.0018938 dTMP → DNA | cytoplasm | - | - | -
r_1231: NAD transport | AMP [mitochondrion] + NAD [cytoplasm] → AMP [cytoplasm] + NAD [mitochondrion] | several | - | Hanpo2_98944 | 16291748
r_1232: NAD transport | dGMP [mitochondrion] + NAD [cytoplasm] → dGMP [cytoplasm] + NAD [mitochondrion] | several | - | Hanpo2_98944 | 16291748
r_1235: nicotinate transport | nicotinate [extracellular] ⇌ nicotinate [cytoplasm] | several | - | Hanpo2_15840 or Hanpo2_17035 or Hanpo2_44844 or Hanpo2_82831 or Hanpo2_9589 | -
r_1237: ornithine transport | H+ [cytoplasm] + ornithine [mitochondrion] → H+ [mitochondrion] + ornithine [cytoplasm] | several | - | Hanpo2_100977 | 10428783
r_1238: orntithine transport | H+ [extracellular] + ornithine [extracellular] ⇌ H+ [cytoplasm] + ornithine [cytoplasm] | several | - | Hanpo2_103795 or Hanpo2_13497 or Hanpo2_15509 or Hanpo2_15786 or Hanpo2_15788 or Hanpo2_16486 or Hanpo2_17305 or Hanpo2_52178 or Hanpo2_78328 or Hanpo2_81921 | -
r_1241: pantothenate transport | (R)-pantothenate [extracellular] + H+ [extracellular] ⇌ (R)-pantothenate [cytoplasm] + H+ [cytoplasm] | several | - | Hanpo2_25033 | -
r_1244: phosphate transport | H+ [extracellular] + phosphate [extracellular] ⇌ H+ [cytoplasm] + phosphate [cytoplasm] | several | - | Hanpo2_101426 or Hanpo2_15408 or Hanpo2_15724 or OLD_rhto_RHTO_01284 | -
r_1245: phosphate transport | H+ [cytoplasm] + phosphate [cytoplasm] → H+ [mitochondrion] + phosphate [mitochondrion] | several | - | Hanpo2_17330 or Hanpo2_78218 | -
r_1249: potassium transport | H+ [extracellular] + potassium [extracellular] ⇌ H+ [cytoplasm] + potassium [cytoplasm] | several | - | Hanpo2_17264 or Hanpo2_42777 or OLD_rhto_RHTO_04767 | 3043197
r_4167: Vacuolar cation-chloride cotransporter 1 (Vacuolar homolog of CCC family protein 1) | sodium [vacuole] + potassium [vacuole] + chloride [vacuole] ⇌ potassium [cytoplasm] + sodium [cytoplasm] + chloride [cytoplasm] | several | 3.6.3.7 | Hanpo2_81852 | -
r_4263: Anion/proton exchange transporter GEF1 (CLC protein GEF1) (ClC-A) (ClC-Y1) (Voltage-gated chloride channel) [Cleaved into: GEF1 N-terminal; GEF1 C-terminal] | chloride [Golgi] ⇌ chloride [cytoplasm] | several | - | Hanpo2_15285 | -
r_1253: pyridoxine symport | H+ [extracellular] + pyridoxine [extracellular] ⇌ H+ [cytoplasm] + pyridoxine [cytoplasm] | several | - | Hanpo2_16973 | 12649274
r_1255: S-adenosyl-L-methionine transport | H+ [extracellular] + S-adenosyl-L-methionine [extracellular] → H+ [cytoplasm] + S-adenosyl-L-methionine [cytoplasm] | several | - | Hanpo2_15786 or Hanpo2_15788 | -
r_0359: diphthine synthase | 2-(3-amino-3-carboxypropyl)-L-histidine + S-adenosyl-L-methionine → 2-[3-carboxy-3-(methylammonio)propyl]-L-histidine + H+ + S-adenosyl-L-homocysteine | cytoplasm | 2.1.1.314 | Hanpo2_15611 | 1508200
r_1256: S-adenosyl-L-methionine transport | S-adenosyl-L-methionine [cytoplasm] ⇌ S-adenosyl-L-methionine [mitochondrion] | several | - | Hanpo2_51722 | 14609944
r_4323: protein N6-(octanoyl)lysine:sulfur sulfurtransferase | 2 S-adenosyl-L-methionine + Protein N6-(octanoyl)lysine + 2 Sulfur donor ⇌ 2 L-methionine + Protein N6-(lipoyl)lysine + 2 5'-Deoxyadenosine | mitochondrion | 2.8.1.8 | Hanpo2_15133 | -
r_4324: octanoyl-[acp]:sulfur sulfurtransferase | octanoyl-ACP + 2 S-adenosyl-L-methionine + 2 Sulfur donor ⇌ 2 L-methionine + Lipoyl-[acp] + 2 5'-Deoxyadenosine | mitochondrion | 2.8.1.8 | Hanpo2_15133 | -
r_4281: lipoyl-[acp]:protein N6-lipoyltransferase | Apoprotein + Lipoyl-[acp] ⇌ ACP1 + Protein N6-(lipoyl)lysine | mitochondrion | 2.3.1.181 | Hanpo2_97999 | -
r_4280: octanoyl-[acp]:protein N6-octanoyltransferase | octanoyl-ACP + Apoprotein ⇌ ACP1 + Protein N6-(octanoyl)lysine | mitochondrion | 2.3.1.181 | Hanpo2_97999 | -
r_3547: S-adenosyl-L-methionine transport, cytoplasm-ER membrane | S-adenosyl-L-methionine [cytoplasm] ⇌ S-adenosyl-L-methionine [endoplasmic reticulum membrane] | several | - | - | -
t_0209: PE methyltransferase (1-16:0, 2-18:1), endoplasmic reticulum membrane | S-adenosyl-L-methionine + phosphatidylethanolamine (1-16:0, 2-18:1) → H+ + S-adenosyl-L-homocysteine + phosphatidyl-N-methylethanolamine (1-16:0, 2-18:1) | endoplasmic reticulum membrane | - | Hanpo2_78289 | -
t_0257: phosphatidyl-N-methylethanolamine methyltransferase (1-16:0, 2-18:1), endoplasmic reticulum membrane | S-adenosyl-L-methionine + phosphatidyl-N-methylethanolamine (1-16:0, 2-18:1) → H+ + S-adenosyl-L-homocysteine + phosphatidyl-N,N-dimethylethanolamine (1-16:0, 2-18:1) | endoplasmic reticulum membrane | - | Hanpo2_78289 | -
t_0251: phosphatidyl-N,N-dimethylethanolamine methyltransferase (1-16:0, 2-18:1), endoplasmic reticulum membrane | S-adenosyl-L-methionine + phosphatidyl-N,N-dimethylethanolamine (1-16:0, 2-18:1) → H+ + S-adenosyl-L-homocysteine + phosphatidylcholine (1-16:0, 2-18:1) | endoplasmic reticulum membrane | - | Hanpo2_78289 | -
r_3735: phosphatidylcholine (1-16:0, 2-18:1) transport, ER membrane-lipid particle | phosphatidylcholine (1-16:0, 2-18:1) [endoplasmic reticulum membrane] ⇌ phosphatidylcholine (1-16:0, 2-18:1) [lipid particle] | several | - | - | -
r_3320: PC phospholipase A2 (1-16:0, 2-18:1), lipid particle | H2O + phosphatidylcholine (1-16:0, 2-18:1) → H+ + oleate + 1-acylglycerophosphocholine (16:0) | lipid particle | - | Hanpo2_16477 | -
t_0401: fatty-acid--CoA ligase (oleate), lipid particle | CoA + ATP + oleate ⇌ diphosphate + AMP + oleoyl-CoA | lipid particle | - | Hanpo2_15190 | -
r_2319: glycerol-3-phosphate acyltransferase (18:1), lipid particle | glycerol 3-phosphate + oleoyl-CoA → CoA + 1-acyl-sn-glycerol 3-phosphate (18:1) | lipid particle | - | Hanpo2_16530 | -
r_2343: 1-acyl-sn-glycerol-3-phosphate acyltransferase (1-18:1, 2-18:1), lipid particle | oleoyl-CoA + 1-acyl-sn-glycerol 3-phosphate (18:1) → CoA + phosphatidate (1-18:1, 2-18:1) | lipid particle | - | Hanpo2_16477 | -
t_0567: phosphatidate (1-18:1, 2-18:1) transport, ER membrane-lipid particle | phosphatidate (1-18:1, 2-18:1) [endoplasmic reticulum membrane] ⇌ phosphatidate (1-18:1, 2-18:1) [lipid particle] | several | - | - | -
t_0083: 1-acyl-sn-glycerol-3-phosphate acyltransferase (1-18:1, 2-18:2), lipid particle | linoleoyl-CoA + 1-acyl-sn-glycerol 3-phosphate (18:1) → phosphatidate (1-18:1, 2-18:2) + CoA | lipid particle | - | Hanpo2_16477 | -
t_0568: phosphatidate (1-18:1, 2-18:2) transport, ER membrane-lipid particle | phosphatidate (1-18:1, 2-18:2) [endoplasmic reticulum membrane] ⇌ phosphatidate (1-18:1, 2-18:2) [lipid particle] | several | - | - | -
r_2340: 1-acyl-sn-glycerol-3-phosphate acyltransferase (1-16:0, 2-18:1), lipid particle | oleoyl-CoA + 1-acyl-sn-glycerol 3-phosphate (16:0) → CoA + phosphatidate (1-16:0, 2-18:1) | lipid particle | - | Hanpo2_16477 | -
t_0563: phosphatidate (1-16:0, 2-18:1) transport, ER membrane-lipid particle | phosphatidate (1-16:0, 2-18:1) [endoplasmic reticulum membrane] ⇌ phosphatidate (1-16:0, 2-18:1) [lipid particle] | several | - | - | -
r_2342: 1-acyl-sn-glycerol-3-phosphate acyltransferase (1-18:0, 2-18:1), lipid particle | oleoyl-CoA + 1-acyl-sn-glycerol 3-phosphate (18:0) → CoA + phosphatidate (1-18:0, 2-18:1) | lipid particle | - | Hanpo2_16477 | -
t_0565: phosphatidate (1-18:0, 2-18:1) transport, ER membrane-lipid particle | phosphatidate (1-18:0, 2-18:1) [endoplasmic reticulum membrane] ⇌ phosphatidate (1-18:0, 2-18:1) [lipid particle] | several | - | - | -
r_3312: lysoPE (1-16:0) oleoyl-CoA acyltransferase, lipid particle | oleoyl-CoA + 1-acylglycerophosphoethanolamine (16:0) → CoA + phosphatidylethanolamine (1-16:0, 2-18:1) | lipid particle | - | Hanpo2_15386 | -
r_3328: PE phospholipase A2 (1-16:0, 2-18:1), lipid particle | H2O + phosphatidylethanolamine (1-16:0, 2-18:1) → H+ + oleate + 1-acylglycerophosphoethanolamine (16:0) | lipid particle | - | Hanpo2_16477 | -
r_3751: 1-acylglycerophosphoethanolamine (16:0) transport, ER membrane-lipid particle | 1-acylglycerophosphoethanolamine (16:0) [endoplasmic reticulum membrane] ⇌ 1-acylglycerophosphoethanolamine (16:0) [lipid particle] | several | - | - | -
t_0142: lysoPE (1-16:0) linoleoyl-CoA acyltransferase, lipid particle | linoleoyl-CoA + 1-acylglycerophosphoethanolamine (16:0) → phosphatidylethanolamine (1-16:0, 2-18:2) + CoA | lipid particle | - | Hanpo2_15386 | -
t_0216: PE phospholipase A2 (1-16:0, 2-18:2), lipid particle | phosphatidylethanolamine (1-16:0, 2-18:2) + H2O → linoleate + H+ + 1-acylglycerophosphoethanolamine (16:0) | lipid particle | - | Hanpo2_16477 | -
t_0402: fatty-acid--CoA ligase (linoleate), lipid particle | linoleate + CoA + ATP ⇌ linoleoyl-CoA + diphosphate + AMP | lipid particle | - | Hanpo2_15190 | -
t_0079: 1-acyl-sn-glycerol-3-phosphate acyltransferase (1-16:0, 2-18:2), lipid particle | linoleoyl-CoA + 1-acyl-sn-glycerol 3-phosphate (16:0) → phosphatidate (1-16:0, 2-18:2) + CoA | lipid particle | - | Hanpo2_16477 | -
t_0564: phosphatidate (1-16:0, 2-18:2) transport, ER membrane-lipid particle | phosphatidate (1-16:0, 2-18:2) [endoplasmic reticulum membrane] ⇌ phosphatidate (1-16:0, 2-18:2) [lipid particle] | several | - | - | -
t_0081: 1-acyl-sn-glycerol-3-phosphate acyltransferase (1-18:0, 2-18:2), lipid particle | linoleoyl-CoA + 1-acyl-sn-glycerol 3-phosphate (18:0) → phosphatidate (1-18:0, 2-18:2) + CoA | lipid particle | - | Hanpo2_16477 | -
t_0566: phosphatidate (1-18:0, 2-18:2) transport, ER membrane-lipid particle | phosphatidate (1-18:0, 2-18:2) [endoplasmic reticulum membrane] ⇌ phosphatidate (1-18:0, 2-18:2) [lipid particle] | several | - | - | -
t_0144: lysoPE (1-18:0) linoleoyl-CoA acyltransferase, lipid particle | linoleoyl-CoA + 1-acylglycerophosphoethanolamine (18:0) → phosphatidylethanolamine (1-18:0, 2-18:2) + CoA | lipid particle | - | Hanpo2_15386 | -
t_0218: PE phospholipase A2 (1-18:0, 2-18:2), lipid particle | phosphatidylethanolamine (1-18:0, 2-18:2) + H2O → linoleate + H+ + 1-acylglycerophosphoethanolamine (18:0) | lipid particle | - | Hanpo2_16477 | -
r_3314: lysoPE (1-18:0) oleoyl-CoA acyltransferase, lipid particle | oleoyl-CoA + 1-acylglycerophosphoethanolamine (18:0) → CoA + phosphatidylethanolamine (1-18:0, 2-18:1) | lipid particle | - | Hanpo2_15386 | -
r_3330: PE phospholipase A2 (1-18:0, 2-18:1), lipid particle | H2O + phosphatidylethanolamine (1-18:0, 2-18:1) → H+ + oleate + 1-acylglycerophosphoethanolamine (18:0) | lipid particle | - | Hanpo2_16477 | -
r_3753: 1-acylglycerophosphoethanolamine (18:0) transport, ER membrane-lipid particle | 1-acylglycerophosphoethanolamine (18:0) [endoplasmic reticulum membrane] ⇌ 1-acylglycerophosphoethanolamine (18:0) [lipid particle] | several | - | - | -
r_3745: phosphatidylethanolamine (1-18:0, 2-18:1) transport, ER membrane-lipid particle | phosphatidylethanolamine (1-18:0, 2-18:1) [endoplasmic reticulum membrane] ⇌ phosphatidylethanolamine (1-18:0, 2-18:1) [lipid particle] | several | - | - | -
t_0596: phosphatidylethanolamine (1-18:0, 2-18:2) transport, ER membrane-lipid particle | phosphatidylethanolamine (1-18:0, 2-18:2) [endoplasmic reticulum membrane] ⇌ phosphatidylethanolamine (1-18:0, 2-18:2) [lipid particle] | several | - | - | -
t_0146: lysoPE (1-18:1) linoleoyl-CoA acyltransferase, lipid particle | linoleoyl-CoA + 1-acylglycerophosphoethanolamine (18:1) → phosphatidylethanolamine (1-18:1, 2-18:2) + CoA | lipid particle | - | Hanpo2_15386 | -
t_0220: PE phospholipase A2 (1-18:1, 2-18:2), lipid particle | phosphatidylethanolamine (1-18:1, 2-18:2) + H2O → linoleate + H+ + 1-acylglycerophosphoethanolamine (18:1) | lipid particle | - | Hanpo2_16477 | -
r_3315: lysoPE (1-18:1) oleoyl-CoA acyltransferase, lipid particle | oleoyl-CoA + 1-acylglycerophosphoethanolamine (18:1) → CoA + phosphatidylethanolamine (1-18:1, 2-18:1) | lipid particle | - | Hanpo2_15386 | -
r_3331: PE phospholipase A2 (1-18:1, 2-18:1), lipid particle | H2O + phosphatidylethanolamine (1-18:1, 2-18:1) → H+ + oleate + 1-acylglycerophosphoethanolamine (18:1) | lipid particle | - | Hanpo2_16477 | -
r_3754: 1-acylglycerophosphoethanolamine (18:1) transport, ER membrane-lipid particle | 1-acylglycerophosphoethanolamine (18:1) [endoplasmic reticulum membrane] ⇌ 1-acylglycerophosphoethanolamine (18:1) [lipid particle] | several | - | - | -
r_3746: phosphatidylethanolamine (1-18:1, 2-18:1) transport, ER membrane-lipid particle | phosphatidylethanolamine (1-18:1, 2-18:1) [endoplasmic reticulum membrane] ⇌ phosphatidylethanolamine (1-18:1, 2-18:1) [lipid particle] | several | - | - | -
t_0598: phosphatidylethanolamine (1-18:1, 2-18:2) transport, ER membrane-lipid particle | phosphatidylethanolamine (1-18:1, 2-18:2) [endoplasmic reticulum membrane] ⇌ phosphatidylethanolamine (1-18:1, 2-18:2) [lipid particle] | several | - | - | -
t_0594: phosphatidylethanolamine (1-16:0, 2-18:2) transport, ER membrane-lipid particle | phosphatidylethanolamine (1-16:0, 2-18:2) [endoplasmic reticulum membrane] ⇌ phosphatidylethanolamine (1-16:0, 2-18:2) [lipid particle] | several | - | - | -
r_3743: phosphatidylethanolamine (1-16:0, 2-18:1) transport, ER membrane-lipid particle | phosphatidylethanolamine (1-16:0, 2-18:1) [endoplasmic reticulum membrane] ⇌ phosphatidylethanolamine (1-16:0, 2-18:1) [lipid particle] | several | - | - | -
r_3747: 1-acylglycerophosphocholine (16:0) transport, ER membrane-lipid particle | 1-acylglycerophosphocholine (16:0) [endoplasmic reticulum membrane] ⇌ 1-acylglycerophosphocholine (16:0) [lipid particle] | several | - | - | -
r_3785: phosphatidylcholine (1-16:0, 2-18:1) transport, ER membrane-mitochondrial membrane | phosphatidylcholine (1-16:0, 2-18:1) [endoplasmic reticulum membrane] ⇌ phosphatidylcholine (1-16:0, 2-18:1) [mitochondrial membrane] | several | - | - | -
r_3881: phosphatidylcholine (1-16:0, 2-18:1) transport, ER membrane-cell envelope | phosphatidylcholine (1-16:0, 2-18:1) [endoplasmic reticulum membrane] ⇌ phosphatidylcholine (1-16:0, 2-18:1) [cell envelope] | several | - | - | -
r_3038: PC phospholipase B (1-16:0, 2-18:1), cell envelope | H2O + phosphatidylcholine (1-16:0, 2-18:1) → H+ + 1-acylglycerophosphocholine (16:0) + oleate | cell envelope | - | Hanpo2_15456 | -
r_3042: LPC phospholipase B (16:0), cell envelope | H2O + 1-acylglycerophosphocholine (16:0) → H+ + sn-glycero-3-phosphocholine + palmitate | cell envelope | - | Hanpo2_15456 | -
r_3108: PC phospholipase D (1-16:0, 2-18:1), cell envelope | H2O + phosphatidylcholine (1-16:0, 2-18:1) → choline + H+ + phosphatidate (1-16:0, 2-18:1) | cell envelope | - | Hanpo2_97364 | -
t_0539: phosphatidate (1-16:0, 2-18:1) transport, ER membrane-cell envelope | phosphatidate (1-16:0, 2-18:1) [endoplasmic reticulum membrane] ⇌ phosphatidate (1-16:0, 2-18:1) [cell envelope] | several | - | - | -
t_0159: PC (1-16:0, 2-18:1) diacylglycerol (1-16:0, 2-18:1) acyltransferase, endoplasmic reticulum membrane | diglyceride (1-16:0, 2-18:1) + phosphatidylcholine (1-16:0, 2-18:1) ⇌ triglyceride (1-16:0, 2-18:1, 3-18:1) + 1-acylglycerophosphocholine (16:0) | endoplasmic reticulum membrane | - | Hanpo2_86309 | -
r_3704: TAG (1-16:0, 2-18:1, 3-18:1) transport, ER membrane-lipid particle | triglyceride (1-16:0, 2-18:1, 3-18:1) [endoplasmic reticulum membrane] ⇌ triglyceride (1-16:0, 2-18:1, 3-18:1) [lipid particle] | several | - | - | -
r_3283: TAG lipase (1-16:0, 2-18:1, 3-18:1), lipid particle | triglyceride (1-16:0, 2-18:1, 3-18:1) + H2O → H+ + oleate + diglyceride (1-16:0, 2-18:1) | lipid particle | - | Hanpo2_16477 | -
r_3300: DAG lipase (1-16:0, 2-18:1), lipid particle | diglyceride (1-16:0, 2-18:1) + H2O → H+ + oleate + 1-monoglyceride (16:0) | lipid particle | - | Hanpo2_41426 | -
t_0413: 1-monoglyceride (16:0) transport, ER membrane-lipid particle | 1-monoglyceride (16:0) [endoplasmic reticulum membrane] ⇌ 1-monoglyceride (16:0) [lipid particle] | several | - | - | -
t_0503: diglyceride (1-16:0, 2-18:1) transport, ER membrane-lipid particle | diglyceride (1-16:0, 2-18:1) [endoplasmic reticulum membrane] ⇌ diglyceride (1-16:0, 2-18:1) [lipid particle] | several | - | - | -
t_0161: PC (1-18:1, 2-18:1) diacylglycerol (1-16:0, 2-18:1) acyltransferase, endoplasmic reticulum membrane | diglyceride (1-16:0, 2-18:1) + phosphatidylcholine (1-18:1, 2-18:1) ⇌ triglyceride (1-16:0, 2-18:1, 3-18:1) + 1-acylglycerophosphocholine (18:1) | endoplasmic reticulum membrane | - | Hanpo2_86309 | -
t_0193: PE (1-16:0, 2-18:1) diacylglycerol (1-16:0, 2-18:1) acyltransferase, endoplasmic reticulum membrane | diglyceride (1-16:0, 2-18:1) + phosphatidylethanolamine (1-16:0, 2-18:1) ⇌ triglyceride (1-16:0, 2-18:1, 3-18:1) + 1-acylglycerophosphoethanolamine (16:0) | endoplasmic reticulum membrane | - | Hanpo2_86309 | -
t_0195: PE (1-18:1, 2-18:1) diacylglycerol (1-16:0, 2-18:1) acyltransferase, endoplasmic reticulum membrane | diglyceride (1-16:0, 2-18:1) + phosphatidylethanolamine (1-18:1, 2-18:1) ⇌ triglyceride (1-16:0, 2-18:1, 3-18:1) + 1-acylglycerophosphoethanolamine (18:1) | endoplasmic reticulum membrane | - | Hanpo2_86309 | -
t_0668: triglyceride (1-16:0, 2-18:1, 3-18:1) [endoplasmic reticulum membrane] SLIME rxn | triglyceride (1-16:0, 2-18:1, 3-18:1) [endoplasmic reticulum membrane] → 0.85939 triglyceride backbone [cytoplasm] + 0.25642 C16:0 chain [cytoplasm] + 0.56492 C18:1 chain [cytoplasm] | several | - | - | -
t_0196: PE (1-18:1, 2-18:2) diacylglycerol (1-16:0, 2-18:1) acyltransferase, endoplasmic reticulum membrane | phosphatidylethanolamine (1-18:1, 2-18:2) + diglyceride (1-16:0, 2-18:1) ⇌ triglyceride (1-16:0, 2-18:1, 3-18:2) + 1-acylglycerophosphoethanolamine (18:1) | endoplasmic reticulum membrane | - | Hanpo2_86309 | -
t_0160: PC (1-16:0, 2-18:2) diacylglycerol (1-16:0, 2-18:1) acyltransferase, endoplasmic reticulum membrane | phosphatidylcholine (1-16:0, 2-18:2) + diglyceride (1-16:0, 2-18:1) ⇌ triglyceride (1-16:0, 2-18:1, 3-18:2) + 1-acylglycerophosphocholine (16:0) | endoplasmic reticulum membrane | - | Hanpo2_86309 | -
t_0162: PC (1-18:1, 2-18:2) diacylglycerol (1-16:0, 2-18:1) acyltransferase, endoplasmic reticulum membrane | phosphatidylcholine (1-18:1, 2-18:2) + diglyceride (1-16:0, 2-18:1) ⇌ triglyceride (1-16:0, 2-18:1, 3-18:2) + 1-acylglycerophosphocholine (18:1) | endoplasmic reticulum membrane | - | Hanpo2_86309 | -
t_0194: PE (1-16:0, 2-18:2) diacylglycerol (1-16:0, 2-18:1) acyltransferase, endoplasmic reticulum membrane | phosphatidylethanolamine (1-16:0, 2-18:2) + diglyceride (1-16:0, 2-18:1) ⇌ triglyceride (1-16:0, 2-18:1, 3-18:2) + 1-acylglycerophosphoethanolamine (16:0) | endoplasmic reticulum membrane | - | Hanpo2_86309 | -
t_0630: TAG (1-16:0, 2-18:1, 3-18:2) transport, ER membrane-lipid particle | triglyceride (1-16:0, 2-18:1, 3-18:2) [endoplasmic reticulum membrane] ⇌ triglyceride (1-16:0, 2-18:1, 3-18:2) [lipid particle] | several | - | - | -
t_0378: TAG lipase (1-16:0, 2-18:1, 3-18:2), lipid particle | triglyceride (1-16:0, 2-18:1, 3-18:2) + H2O → linoleate + H+ + diglyceride (1-16:0, 2-18:1) | lipid particle | - | Hanpo2_16477 | -
t_0669: triglyceride (1-16:0, 2-18:1, 3-18:2) [endoplasmic reticulum membrane] SLIME rxn | triglyceride (1-16:0, 2-18:1, 3-18:2) [endoplasmic reticulum membrane] → 0.28044 C18:2 chain [cytoplasm] + 0.85737 triglyceride backbone [cytoplasm] + 0.25642 C16:0 chain [cytoplasm] + 0.28246 C18:1 chain [cytoplasm] | several | - | - | -
t_0197: PE (1-16:0, 2-18:1) diacylglycerol (1-16:0, 2-18:2) acyltransferase, endoplasmic reticulum membrane | diglyceride (1-16:0, 2-18:2) + phosphatidylethanolamine (1-16:0, 2-18:1) ⇌ triglyceride (1-16:0, 2-18:2, 3-18:1) + 1-acylglycerophosphoethanolamine (16:0) | endoplasmic reticulum membrane | - | Hanpo2_86309 | -
t_0163: PC (1-16:0, 2-18:1) diacylglycerol (1-16:0, 2-18:2) acyltransferase, endoplasmic reticulum membrane | diglyceride (1-16:0, 2-18:2) + phosphatidylcholine (1-16:0, 2-18:1) ⇌ triglyceride (1-16:0, 2-18:2, 3-18:1) + 1-acylglycerophosphocholine (16:0) | endoplasmic reticulum membrane | - | Hanpo2_86309 | -
t_0165: PC (1-18:1, 2-18:1) diacylglycerol (1-16:0, 2-18:2) acyltransferase, endoplasmic reticulum membrane | diglyceride (1-16:0, 2-18:2) + phosphatidylcholine (1-18:1, 2-18:1) ⇌ triglyceride (1-16:0, 2-18:2, 3-18:1) + 1-acylglycerophosphocholine (18:1) | endoplasmic reticulum membrane | - | Hanpo2_86309 | -
t_0199: PE (1-18:1, 2-18:1) diacylglycerol (1-16:0, 2-18:2) acyltransferase, endoplasmic reticulum membrane | diglyceride (1-16:0, 2-18:2) + phosphatidylethanolamine (1-18:1, 2-18:1) ⇌ triglyceride (1-16:0, 2-18:2, 3-18:1) + 1-acylglycerophosphoethanolamine (18:1) | endoplasmic reticulum membrane | - | Hanpo2_86309 | -
t_0631: TAG (1-16:0, 2-18:2, 3-18:1) transport, ER membrane-lipid particle | triglyceride (1-16:0, 2-18:2, 3-18:1) [endoplasmic reticulum membrane] ⇌ triglyceride (1-16:0, 2-18:2, 3-18:1) [lipid particle] | several | - | - | -
t_0379: TAG lipase (1-16:0, 2-18:2, 3-18:1), lipid particle | triglyceride (1-16:0, 2-18:2, 3-18:1) + H2O → diglyceride (1-16:0, 2-18:2) + H+ + oleate | lipid particle | - | Hanpo2_16477 | -
t_0408: DAG lipase (1-16:0, 2-18:2), lipid particle | diglyceride (1-16:0, 2-18:2) + H2O → linoleate + H+ + 1-monoglyceride (16:0) | lipid particle | - | Hanpo2_41426 | -
t_0504: diglyceride (1-16:0, 2-18:2) transport, ER membrane-lipid particle | diglyceride (1-16:0, 2-18:2) [endoplasmic reticulum membrane] ⇌ diglyceride (1-16:0, 2-18:2) [lipid particle] | several | - | - | -
t_0670: triglyceride (1-16:0, 2-18:2, 3-18:1) [endoplasmic reticulum membrane] SLIME rxn | triglyceride (1-16:0, 2-18:2, 3-18:1) [endoplasmic reticulum membrane] → 0.28044 C18:2 chain [cytoplasm] + 0.85737 triglyceride backbone [cytoplasm] + 0.25642 C16:0 chain [cytoplasm] + 0.28246 C18:1 chain [cytoplasm] | several | - | - | -
t_0200: PE (1-18:1, 2-18:2) diacylglycerol (1-16:0, 2-18:2) acyltransferase, endoplasmic reticulum membrane | diglyceride (1-16:0, 2-18:2) + phosphatidylethanolamine (1-18:1, 2-18:2) ⇌ triglyceride (1-16:0, 2-18:2, 3-18:2) + 1-acylglycerophosphoethanolamine (18:1) | endoplasmic reticulum membrane | - | Hanpo2_86309 | -
t_0164: PC (1-16:0, 2-18:2) diacylglycerol (1-16:0, 2-18:2) acyltransferase, endoplasmic reticulum membrane | diglyceride (1-16:0, 2-18:2) + phosphatidylcholine (1-16:0, 2-18:2) ⇌ triglyceride (1-16:0, 2-18:2, 3-18:2) + 1-acylglycerophosphocholine (16:0) | endoplasmic reticulum membrane | - | Hanpo2_86309 | -
t_0166: PC (1-18:1, 2-18:2) diacylglycerol (1-16:0, 2-18:2) acyltransferase, endoplasmic reticulum membrane | diglyceride (1-16:0, 2-18:2) + phosphatidylcholine (1-18:1, 2-18:2) ⇌ triglyceride (1-16:0, 2-18:2, 3-18:2) + 1-acylglycerophosphocholine (18:1) | endoplasmic reticulum membrane | - | Hanpo2_86309 | -
t_0198: PE (1-16:0, 2-18:2) diacylglycerol (1-16:0, 2-18:2) acyltransferase, endoplasmic reticulum membrane | diglyceride (1-16:0, 2-18:2) + phosphatidylethanolamine (1-16:0, 2-18:2) ⇌ triglyceride (1-16:0, 2-18:2, 3-18:2) + 1-acylglycerophosphoethanolamine (16:0) | endoplasmic reticulum membrane | - | Hanpo2_86309 | -
t_0632: TAG (1-16:0, 2-18:2, 3-18:2) transport, ER membrane-lipid particle | triglyceride (1-16:0, 2-18:2, 3-18:2) [endoplasmic reticulum membrane] ⇌ triglyceride (1-16:0, 2-18:2, 3-18:2) [lipid particle] | several | - | - | -
t_0380: TAG lipase (1-16:0, 2-18:2, 3-18:2), lipid particle | triglyceride (1-16:0, 2-18:2, 3-18:2) + H2O → linoleate + diglyceride (1-16:0, 2-18:2) + H+ | lipid particle | - | Hanpo2_16477 | -
t_0671: triglyceride (1-16:0, 2-18:2, 3-18:2) [endoplasmic reticulum membrane] SLIME rxn | triglyceride (1-16:0, 2-18:2, 3-18:2) [endoplasmic reticulum membrane] → 0.56088 C18:2 chain [cytoplasm] + 0.85535 triglyceride backbone [cytoplasm] + 0.25642 C16:0 chain [cytoplasm] | several | - | - | -
t_0201: PE (1-16:0, 2-18:1) diacylglycerol (1-18:1, 2-18:1) acyltransferase, endoplasmic reticulum membrane | diglyceride (1-18:1, 2-18:1) + phosphatidylethanolamine (1-16:0, 2-18:1) ⇌ triglyceride (1-18:1, 2-18:1, 3-18:1) + 1-acylglycerophosphoethanolamine (16:0) | endoplasmic reticulum membrane | - | Hanpo2_86309 | -
r_3716: TAG (1-18:1, 2-18:1, 3-18:1) transport, ER membrane-lipid particle | triglyceride (1-18:1, 2-18:1, 3-18:1) [endoplasmic reticulum membrane] ⇌ triglyceride (1-18:1, 2-18:1, 3-18:1) [lipid particle] | several | - | - | -
r_3295: TAG lipase (1-18:1, 2-18:1, 3-18:1), lipid particle | triglyceride (1-18:1, 2-18:1, 3-18:1) + H2O → H+ + oleate + diglyceride (1-18:1, 2-18:1) | lipid particle | - | Hanpo2_16477 | -
r_3303: DAG lipase (1-18:1, 2-18:1), lipid particle | diglyceride (1-18:1, 2-18:1) + H2O → H+ + oleate + 1-monoglyceride (18:1) | lipid particle | - | Hanpo2_41426 | -
t_0415: 1-monoglyceride (18:1) transport, ER membrane-lipid particle | 1-monoglyceride (18:1) [endoplasmic reticulum membrane] ⇌ 1-monoglyceride (18:1) [lipid particle] | several | - | - | -
t_0507: diglyceride (1-18:1, 2-18:1) transport, ER membrane-lipid particle | diglyceride (1-18:1, 2-18:1) [endoplasmic reticulum membrane] ⇌ diglyceride (1-18:1, 2-18:1) [lipid particle] | several | - | - | -
t_0167: PC (1-16:0, 2-18:1) diacylglycerol (1-18:1, 2-18:1) acyltransferase, endoplasmic reticulum membrane | diglyceride (1-18:1, 2-18:1) + phosphatidylcholine (1-16:0, 2-18:1) ⇌ triglyceride (1-18:1, 2-18:1, 3-18:1) + 1-acylglycerophosphocholine (16:0) | endoplasmic reticulum membrane | - | Hanpo2_86309 | -